MNXR162001: Phospholipid: diacylglycerol acyltransferase (16:0/16:1(9Z)/16:1(9Z))

Reaction: 1,2-Diacyl-sn-glycerol(16:0/16:1(9Z)) (MNXM1091511) + Phosphatidylcholine(20:5(5Z,8Z,11Z,14Z,17Z)/16:1(9Z)) (MNXM1093795) = 1-20:5(5Z,8Z,11Z,14Z,17Z)-2-lysophosphatidylcholine (MNXM1091654) + Triacylglycerol (16:0/16:1(9Z)/16:1(9Z)) (MNXM1094177)
Not balanced or not checked.

The same reaction in each source database:
- BiGG PLDAGAT_PALM_HDE_HDE_PC_6_c (Phospholipid: diacylglycerol acyltransferase (16:0/16:1(9Z)/16:1(9Z))): 1-20:5(5Z,8Z,11Z,14Z,17Z)-2-lysophosphatidylcholine + Triacylglycerol (16:0/16:1(9Z)/16:1(9Z)) = 1,2-Diacyl-sn-glycerol(16:0/16:1(9Z)) + Phosphatidylcholine(20:5(5Z,8Z,11Z,14Z,17Z)/16:1(9Z))
